Ortholog: Rho GTPase-activating protein REN1
KEGG ortholog K28950
Symbol: REN1

Genes in model organisms:
Arabidopsis thaliana (thale cress): REN1
Oryza sativa japonica (Japanese rice): 4332020, 4332298
